EFNB2: pathway-derived functional interactions
Reactome functional interaction network. Organism: Homo sapiens.

EFNB2 acts on [activation, catalysis, same complex, shared input] RAC1.
EFNB2 acts on [activation, same complex, shared input] PAK1.
EFNB2 acts on [activation] CDC42, CRK, HRAS, KRAS, MAP2K1, NRAS, PIK3CA, PIK3R1, RRAS, SYNJ1.
EFNB2 acts on [catalysis, same complex, shared input] GIT1.
EFNB2 acts on [catalysis] MYL12A.
EFNB2 is acted on by [catalysis] MMP2, MMP9.
EFNB2 is functionally linked, without direction, to [same complex, shared input] AP2A1, AP2A2, AP2B1, AP2M1, AP2S1, ARHGEF7, DNM1, EPHB1, EPHB2, EPHB3, EPHB4, EPHB6, FYN, GRB2, GRB7, ITSN1, KALRN, NCK2, PAK3, PXN, RASA1, SDCBP, SHC1, SRC, WASL.
EFNB2 is functionally linked, without direction, to [shared input] EFNA1, EFNA2, EFNA3, EFNA4, EFNA5, EFNB1, EFNB3, EPHA1, EPHA10, EPHA2, EPHA3, EPHA4, EPHA5, EPHA6, EPHA7, EPHA8.